EC 2.7.3.2, creatine kinase (SABIO-RK enzyme)
Other names: MM-CK; ATP:creatine N-phosphotransferase; ATP:creatine phosphotransferase; CK; MB-CK; BB-CK; creatine phosphokinase; creatine phosphotransferase; phosphocreatine kinase; adenosine triphosphate-creatine transphosphorylase; Mi-CK; CK-BB; CK-MM; CK-MB; CKMiMi; MiMi-CK
Class: Transferases > Transferring phosphorous-containing groups > Phosphotransferases with a nitrogenous group as acceptor

Reactions measured:
- ATP + Creatine <-> ADP + Phosphocreatine
- Phosphocreatine + Cidofovir monophosphate <-> Creatine + Cidofovir diphosphate
- dCDP + Phosphocreatine <-> dCTP + Creatine
- CDP + Phosphocreatine <-> CTP + Creatine